3-oxochenodeoxycholate + NADH + H(+) = isochenodeoxycholate + NAD(+)
Rhea reaction RHEA:47516

Left side:
- 3-oxochenodeoxycholate [7α-hydroxy-3-oxo-5β-cholan-24-oate]: CHEBI:87731; formula C24H37O4, charge -1; SMILES C[C@H](CCC(=O)[O-])[C@H]1CC[C@H]2[C@@H]3[C@H](O)C[C@@H]4CC(=O)CC[C@]4(C)[C@H]3CC[C@]12C
- NADH [NADH(2−)]: CHEBI:57945; formula C21H27N7O14P2, charge -2; SMILES NC(=O)C1=CN([C@@H]2O[C@H](COP(=O)([O-])OP(=O)([O-])OC[C@H]3O[C@@H](n4cnc5c(N)ncnc54)[C@H](O)[C@@H]3O)[C@@H](O)[C@H]2O)C=CC1
- H(+) [hydron]: CHEBI:15378; formula H, charge 1; SMILES [H+]
Right side:
- isochenodeoxycholate [3β,7α-dihydroxy-5β-cholan-24-oate]: CHEBI:87730; formula C24H39O4, charge -1; SMILES C[C@H](CCC(=O)[O-])[C@H]1CC[C@H]2[C@@H]3[C@H](O)C[C@@H]4C[C@@H](O)CC[C@]4(C)[C@H]3CC[C@]12C
- NAD(+) [NAD(1−)]: CHEBI:57540; formula C21H26N7O14P2, charge -1; SMILES NC(=O)c1ccc[n+]([C@@H]2O[C@H](COP(=O)([O-])OP(=O)([O-])OC[C@H]3O[C@@H](n4cnc5c(N)ncnc54)[C@H](O)[C@@H]3O)[C@@H](O)[C@H]2O)c1
Reaction SMILES (left to right): [H][C@@]12CC(=O)CC[C@]1(C)[C@@]1([H])CC[C@@]3(C)[C@@]([H])(CC[C@]3([H])[C@H](C)CCC(=O)[O-])[C@]1([H])[C@H](O)C2.NC(=O)C1=CN([C@@H]2O[C@H](COP(=O)([O-])OP(=O)([O-])OC[C@H]3O[C@@H](N4C=NC5=C4N=CN=C5N)[C@H](O)[C@@H]3O)[C@@H](O)[C@H]2O)C=CC1.[H+]>>[H][C@@]12C[C@@H](O)CC[C@]1(C)[C@@]1([H])CC[C@@]3(C)[C@@]([H])(CC[C@]3([H])[C@H](C)CCC(=O)[O-])[C@]1([H])[C@H](O)C2.NC(=O)C1=CC=C[N+]([C@@H]2O[C@H](COP(=O)([O-])OP(=O)([O-])OC[C@H]3O[C@@H](N4C=NC5=C4N=CN=C5N)[C@H](O)[C@@H]3O)[C@@H](O)[C@H]2O)=C1
Status: approved, chemically balanced.

Enzymes curated in Swiss-Prot (2 proteins, 1 organisms):
- Eggerthella lenta (strain ATCC 25559 / DSM 2243 / CCUG 17323 / JCM 9979 / KCTC 3265 / NCTC 11813 / VPI 0255 / 1899 B) (Eubacterium lentum): Elen_1325, 3beta-hydroxysteroid dehydrogenase 2 (C8WGQ3; physiological direction left-to-right; experimental; PMID:26192599); Elen_0198, 3beta-hydroxysteroid dehydrogenase 1 (C8WJW0; physiological direction left-to-right; experimental; PMID:26192599)

Literature: PMID:26192599
